Operon: yxaK to yxaC operon
Species: Bacillus subtilis 168
Database: SubtiWiki

Genes in order:
1. yxaK (BSU_40021): unknown
2. yxaC (BSU_40022): holin-like auxilary protein
